Organism: Shewanella baltica (strain OS185)

Member: 2-succinyl-5-enolpyruvyl-6-hydroxy-3-cyclohexene-1-carboxylate synthase, gene menD (Shew185_4157), UniProt A6WTY4, EC 2.2.1.9
  isochorismate + 2-oxoglutarate + H(+) = 5-enolpyruvoyl-6-hydroxy-2-succinyl-cyclohex-3-ene-1-carboxylate + CO2 [RHEA:25593]
  Cofactors: Mg(2+), Mn(2+), thiamine diphosphate
  Function: Catalyzes the thiamine diphosphate-dependent decarboxylation of 2-oxoglutarate and the subsequent addition of the resulting succinic semialdehyde-thiamine pyrophosphate anion to isochorismate to yield 2-succinyl-5-enolpyruvyl-6-hydroxy-3-cyclohexene-1-carboxylate (SEPHCHC).
  Evidence for the pathway: by sequence model

Sub-pathway: menaquinol from 1,4-dihydroxy-2-naphthoate
Step 2 of 2: Ubiquinone/menaquinone biosynthesis C-methyltransferase UbiE, gene ubiE (Shew185_0419), UniProt A6WIE9, EC 2.1.1.163, 2.1.1.201
  a 2-demethylmenaquinol + S-adenosyl-L-methionine = a menaquinol + S-adenosyl-L-homocysteine + H(+) [RHEA:42640]
  a 2-methoxy-6-(all-trans-polyprenyl)benzene-1,4-diol + S-adenosyl-L-methionine = a 5-methoxy-2-methyl-3-(all-trans-polyprenyl)benzene-1,4-diol + S-adenosyl-L-homocysteine + H(+) [RHEA:28286]
  Evidence for the pathway: by sequence model

Pathway: menaquinone biosynthesis (quinol/quinone metabolism) in Shewanella baltica (strain OS185).
